# homomethionine N-monooxygenase
KEGG ortholog K12155
Symbol: CYP79F2
EC: 1.14.14.42

Reactions catalysed:
- Pentahomomethionine + 2 [Reduced NADPH---hemoprotein reductase] + 2 Oxygen <=> 8-Methylthiooctanaldoxime + 2 [Oxidized NADPH---hemoprotein reductase] + CO2 + 3 H2O (R08674)
- Hexahomomethionine + 2 [Reduced NADPH---hemoprotein reductase] + 2 Oxygen <=> 9-Methylthiononanaldoxime + 2 [Oxidized NADPH---hemoprotein reductase] + CO2 + 3 H2O (R08675)

Pathways:
- Glucosinolate biosynthesis (map00966)
- 2-Oxocarboxylic acid metabolism (map01210)

Functional classification:
- KEGG Orthology (KO) > Brite Hierarchies > Protein families: metabolism > Cytochrome P450
- Enzymes > 1. Oxidoreductases > 1.14  Acting on paired donors, with incorporation or reduction of molecular oxygen > 1.14.14  With reduced flavin or flavoprotein as one donor, and incorporation of one atom of oxygen into the other donor > 1.14.14.42  homomethionine N-monooxygenase
- Cytochrome P450 > Cytochrome P450, plant type > CYP79 family

Genes in model organisms:
- Arabidopsis thaliana (thale cress): CYP79F2

References:
- Tantikanjana T et al. Functional analysis of the tandem-duplicated P450 genes SPS/BUS/CYP79F1 and CYP79F2 in glucosinolate biosynthesis and plant development by Ds transposition-generated double mutants. Plant Physiol 135:840-8 (2004) doi:10.1104/pp.104.040113
